Dimethylallyl diphosphate biosynthesis in Anaplasma marginale (strain St. Maries)

Class: Isoprenoid biosynthesis

Sub-pathway: dimethylallyl diphosphate from (2E)-4-hydroxy-3-methylbutenyl diphosphate
Step 1 of 1: 4-hydroxy-3-methylbut-2-enyl diphosphate reductase, gene ispH (AM804), UniProt Q5PAE7, EC 1.17.7.4
  isopentenyl diphosphate + 2 oxidized [2Fe-2S]-[ferredoxin] + H2O = (2E)-4-hydroxy-3-methylbut-2-enyl diphosphate + 2 reduced [2Fe-2S]-[ferredoxin] + 2 H(+) [RHEA:24488]
  dimethylallyl diphosphate + 2 oxidized [2Fe-2S]-[ferredoxin] + H2O = (2E)-4-hydroxy-3-methylbut-2-enyl diphosphate + 2 reduced [2Fe-2S]-[ferredoxin] + 2 H(+) [RHEA:24825]
  Cofactors: [4Fe-4S] cluster
  Function: Catalyzes the conversion of 1-hydroxy-2-methyl-2-(E)-butenyl 4-diphosphate (HMBPP) into a mixture of isopentenyl diphosphate (IPP) and dimethylallyl diphosphate (DMAPP). Acts in the terminal step of the DOXP/MEP pathway for isoprenoid precursor biosynthesis.
  Evidence for the pathway: by sequence model
